A compound

## Properties
Formula: C28H42O2
Exact mass: 410.3185
Mol weight: 410.63

## Reactions
S-Adenosyl-L-methionine + delta-Tocotrienol <=> S-Adenosyl-L-homocysteine + this compound (R10492, EC 2.1.1.95)

## Pathways
Ubiquinone and other terpenoid-quinone biosynthesis (map00130)
Metabolic pathways (map01100)
Biosynthesis of secondary metabolites (map01110)

## Modules
Tocopherol/tocotorienol biosynthesis, homogentisate + phytyl/geranylgeranyl-PP => tocopherol/tocotorienol (M00112)

## Classification
Lipids > PR  Prenol lipids > PR02 Quinones and hydroquinones > PR0202 Vitamin E

The compound described above: beta-Tocotrienol
KEGG compound C14154

## Cross-references
CAS: 490-23-3
PubChem: 7846966
LIPIDMAPS: LMPR02020055
KNApSAcK: C00035060
NIKKAJI: J37.066E
